Reaction: H2O + cis-1,3-Dichloropropene <-> HCl + cis-3-Chloro-2-propene-1-ol (SABIO-RK)
Pathways: Chloroalkane and chloroalkene degradation; Metabolic pathways; Microbial metabolism in diverse environments
KEGG Reaction: R05368